Adomiparin sodium (USAN)
KEGG drug D02980
Also called: Ardeparin sodium (USAN/INN); Semuloparin sodium (USAN/INN); Normiflo (TN)

[Efficacy]
- Anticoagulant, Antithrombin III activator

[Targets]
- SERPINC1 (AT3)
- SERPIND1

[Pathways of the targets]
- Complement and coagulation cascades (hsa04610)

[Class]
- Blood modifier agent
- DG01950  Antithrombotic agent
- DG01709  Heparin anticoagulant

[Classification]
- Drug groups > Blood modifier agent > DG01950  Antithrombotic agent > DG01709  Heparin anticoagulant > DG00150  Heparin
- Target-based classification of drugs > Peptidases and inhibitors > Peptidase inhibitors > Serpin family > SERPINC1 (AT3)
- Target-based classification of drugs > Peptidases and inhibitors > Peptidase inhibitors > Serpin family > SERPIND1

[Comment]
- Low molecular weight heparin (LMWH)
- Chemical structure group: DG00150
- Product (DG00150): D02112<JP/US> D04427<JP> D03674<JP/US> D04977<JP> D03353<JP/US>

[Cross-references]
- CAS: 9041-08-1
- PubChem: 17397136
- NIKKAJI: J209.198D
